A KEGG ortholog group

[Pathways]
- Cytokine-cytokine receptor interaction (map04060)

[Functional classification]
- KEGG Orthology (KO) > Brite Hierarchies > Protein families: signaling and cellular processes > Cytokines and neuropeptides
- Cytokines and neuropeptides > Cytokines > Transforming growth factors (RSTK binding)

The ortholog described above: bone morphogenetic protein 3
KEGG ortholog K05496
Symbol: BMP3

[Genes in model organisms]
- Homo sapiens (human): BMP3
- Mus musculus (house mouse): Bmp3
- Rattus norvegicus (rat): Bmp3
- Danio rerio (zebrafish): bmp3

[Cross-references]
- GO: 0070700

[References]
- Wozney JM et al. Novel regulators of bone formation: molecular clones and activities. Science 242:1528-34 (1988) PMID:3201241
